Rn7sk (MGI:MGI:103186)
GO-CAM causal activity model. Organism: Mus musculus.

Annotated activities:
- Rn7sk has no recorded biological process [GO_REF:0000015]
- Rn7sk has protein binding; input Celf3 [PMID 25145264]
Other statements:
- Rn7sk has no recorded location [GO_REF:0000015]